Characterised fungal biosynthetic genes: (-)-sandaracopimaradiene (FunBGCs)

Organism: Apiospora sacchari MPU169

Genes, in cluster order
- AsPS (BFD45307.1; 699 aa, +): terpene synthase AsPS

References: PMID 38590534